cnidiadin
Homo sapiens, Comparative Toxicogenomics Database, MeSH C502467

Cnidiadin results in decreased activity of protein:
- ABCB1 (PMID 15824923)

Interactions in context:
- cnidiadin inhibits the reaction [ABCB1 protein results in increased export of Vinblastine] (PMID 15824923)
- [cnidiadin results in decreased activity of ABCB1 protein] which results in increased susceptibility to Vinca Alkaloids (PMID 15824923)
